CTP biosynthesis via de novo pathway in Limosilactobacillus reuteri (strain DSM 20016) (Lactobacillus reuteri)

Class: Pyrimidine metabolism

Sub-pathway: UDP from UMP (UMPK route)
Step 1 of 1: Uridylate kinase, gene pyrH (Lreu_0686), UniProt A5VJC7, EC 2.7.4.22
  UMP + ATP = UDP + ADP [RHEA:24400]
  Regulation: Allosterically activated by GTP. Inhibited by UTP.
  Location: Cytoplasm
  Function: Catalyzes the reversible phosphorylation of UMP to UDP.
  Evidence for the pathway: by sequence model
